Class: protein

Ligands:
[this target] inhibitor 40 (inhibitor, binding, selective; pKd 7.3; human; PMID 38787793)

Target: YTH N6-methyladenosine RNA binding protein C1
Family: N6-methyladenosine readers
Genes: human YTHDC1; mouse Ythdc1; rat Ythdc1